L-lysine biosynthesis via DAP pathway in Erwinia tasmaniensis (strain DSM 17950 / CFBP 7177 / CIP 109463 / NCPPB 4357 / Et1/99)

Class: Amino-acid biosynthesis

Sub-pathway: (S)-tetrahydrodipicolinate from L-aspartate
Step 3 of 4: 4-hydroxy-tetrahydrodipicolinate synthase, gene dapA (ETA_10660), UniProt B2VE56, EC 4.3.3.7
  L-aspartate 4-semialdehyde + pyruvate = (2S,4S)-4-hydroxy-2,3,4,5-tetrahydrodipicolinate + H2O + H(+) [RHEA:34171]
  Location: Cytoplasm
  Function: Catalyzes the condensation of (S)-aspartate-beta-semialdehyde [(S)-ASA] and pyruvate to 4-hydroxy-tetrahydrodipicolinate (HTPA).
  Evidence for the pathway: by sequence model
Step 4 of 4: 4-hydroxy-tetrahydrodipicolinate reductase, gene dapB (ETA_07160), UniProt B2VH06, EC 1.17.1.8
  (S)-2,3,4,5-tetrahydrodipicolinate + NAD(+) + H2O = (2S,4S)-4-hydroxy-2,3,4,5-tetrahydrodipicolinate + NADH + H(+) [RHEA:35323]
  (S)-2,3,4,5-tetrahydrodipicolinate + NADP(+) + H2O = (2S,4S)-4-hydroxy-2,3,4,5-tetrahydrodipicolinate + NADPH + H(+) [RHEA:35331]
  Location: Cytoplasm
  Evidence for the pathway: by sequence model

Sub-pathway: LL-2,6-diaminopimelate from (S)-tetrahydrodipicolinate (succinylase route)
Step 1 of 3: 2,3,4,5-tetrahydropyridine-2,6-dicarboxylate N-succinyltransferase, gene dapD (ETA_08860), UniProt B2VE16, EC 2.3.1.117
  (S)-2,3,4,5-tetrahydrodipicolinate + succinyl-CoA + H2O = (S)-2-succinylamino-6-oxoheptanedioate + CoA [RHEA:17325]
  Location: Cytoplasm
  Evidence for the pathway: by sequence model
Step 3 of 3: Succinyl-diaminopimelate desuccinylase, gene dapE (ETA_10720), UniProt B2VE50, EC 3.5.1.18
  N-succinyl-(2S,6S)-2,6-diaminopimelate + H2O = (2S,6S)-2,6-diaminopimelate + succinate [RHEA:22608]
  Cofactors: Zn(2+), Co(2+)
  Evidence for the pathway: by sequence model

Sub-pathway: DL-2,6-diaminopimelate from LL-2,6-diaminopimelate
Step 1 of 1: Diaminopimelate epimerase, gene dapF (ETA_02150), UniProt B2VI49, EC 5.1.1.7
  (2S,6S)-2,6-diaminopimelate = meso-2,6-diaminopimelate [RHEA:15393]
  Location: Cytoplasm
  Function: Catalyzes the stereoinversion of LL-2,6-diaminopimelate (L,L-DAP) to meso-diaminopimelate (meso-DAP), a precursor of L-lysine and an essential component of the bacterial peptidoglycan.
  Evidence for the pathway: by sequence model
